beta-L-arabinopyranose (cpd22429) in ModelSEED biochemistry

formula C5H10O5, charge 0, mass 150.0; SMILES O[C@@H]1[C@@H](O)[C@@H](O)OC[C@@H]1O; InChIKey SRBFZHDQGSBBOR-KLVWXMOXSA-N

Synonyms: BETA-L-ARABINOSE; WURCS=2.0/1,1,0/[a211h-1b_1-5]/1/

MetaCyc BETA-L-ARABINOSE; ChEBI 40886

Formed in:
- H2O [inside] + ATP [inside] + beta-L-arabinopyranose [outside] => ADP [inside] + Phosphate [inside] + H+ [inside] + beta-L-arabinopyranose [inside] (rxn18366, EC 3.6.3.17)
- beta-L-arabinopyranose [outside] <=> beta-L-arabinopyranose [inside] (rxn29376)
- H+ [outside] + beta-L-arabinopyranose [outside] <=> H+ [inside] + beta-L-arabinopyranose [inside] (rxn29547)
- H2O + Beta-L-arabinosides <=> Alcohols + beta-L-arabinopyranose (rxn43690, EC 3.2.1.88)
- alpha-L-arabinopyranose <=> beta-L-arabinopyranose (rxn55442)
Consumed in:
- ATP + beta-L-arabinopyranose <=> ADP + H+ + beta-L-Arabinose 1-phosphate (rxn36751, EC 2.7.1.46)
- NADP + beta-L-arabinopyranose <=> NADPH + H+ + L-Arabinono-1,4-lactone (rxn37368, EC 1.1.1.46)
- NAD + beta-L-arabinopyranose <=> NADH + H+ + L-Arabinono-1,4-lactone (rxn37369, EC 1.1.1.46)
- beta-L-arabinopyranose <=> L-Ribulose (rxn48935)